Ortholog: glutathione amide reductase
KEGG ortholog K23076
Symbol: garB
EC: 1.8.1.16

[Functional classification]
KEGG Orthology (KO) > Not Included in Pathway or Brite > Unclassified: metabolism > Enzymes with EC numbers
Enzymes > 1. Oxidoreductases > 1.8  Acting on a sulfur group of donors > 1.8.1  With NAD+ or NADP+ as acceptor > 1.8.1.16  glutathione amide reductase

[Cross-references]
COG: COG1249

[References]
Vergauwen B et al. Characterization of glutathione amide reductase from Chromatium gracile. Identification of a novel thiol peroxidase (Prx/Grx) fueled by glutathione amide  redox cycling. J Biol Chem 276:20890-7 (2001) doi:10.1074/jbc.M102026200
